# NCLN
Type: protein
Organism: Homo sapiens
Identifier: Q969V3
Protein name: BOS complex subunit NCLN

Targets:
1. NCLN is a component of BOS complex, NOMO1 variant (complex). PMID 36261522
2. NCLN is a component of BOS complex, NOMO2 variant (complex). PMID 36261522
3. NCLN is a component of BOS complex, NOMO3 variant (complex). PMID 36261522